iECO111_1330: Transport, Inner Membrane (part 2 of 3)
Organism: Escherichia coli O111:H- str. 11128
322 reactions and 232 genes.

reaction | equation | compartment | EC | gene rule | PMID
G3PGabcpp: Sn-glycerol-3-phosphoglycerol transport via ABC system (periplasm) | ATP [cytosol] + Glycerophosphoglycerol [periplasm] + H2O [cytosol] => ADP [cytosol] + Glycerophosphoglycerol [cytosol] + H+ [cytosol] + Phosphate [cytosol] | several | - | ugpA [ECO111_4260] and ugpB [ECO111_4261] and ugpC [ECO111_4258] and ugpE [ECO111_4259] | -
G3PIabcpp: Sn-glycerol-3-phosphoethanolamine transport via ABC system (periplasm) | ATP [cytosol] + Sn-Glycero-3-phospho-1-inositol [periplasm] + H2O [cytosol] => ADP [cytosol] + Sn-Glycero-3-phospho-1-inositol [cytosol] + H+ [cytosol] + Phosphate [cytosol] | several | - | ugpA [ECO111_4260] and ugpB [ECO111_4261] and ugpC [ECO111_4258] and ugpE [ECO111_4259] | -
FUMt2_2pp: Fumarate transport via proton symport (2 H) (periplasm) | Fumarate [periplasm] + 2 H+ [periplasm] => Fumarate [cytosol] + 2 H+ [cytosol] | several | - | dctA [ECO111_4342] | -
FUMt2_3pp: Fumarate transport via proton symport (3 H) (periplasm) | Fumarate [periplasm] + 3 H+ [periplasm] => Fumarate [cytosol] + 3 H+ [cytosol] | several | - | dcuA [ECO111_5075] or dcuB [ECO111_4993] or dcuC [ECO111_0652] | -
G3PSabcpp: Sn-glycerol-3-phosphoserine transport via ABC system (periplasm) | ATP [cytosol] + Glycerophosphoserine [periplasm] + H2O [cytosol] => ADP [cytosol] + Glycerophosphoserine [cytosol] + H+ [cytosol] + Phosphate [cytosol] | several | - | ugpA [ECO111_4260] and ugpB [ECO111_4261] and ugpC [ECO111_4258] and ugpE [ECO111_4259] | -
G6Pt6_2pp: Glucose-6-phosphate transport via phosphate antiport (periplasm) | D-Glucose 6-phosphate [periplasm] + 2 Phosphate [cytosol] => D-Glucose 6-phosphate [cytosol] + 2 Phosphate [periplasm] | several | - | uhpT [ECO111_4490] | -
GALCTNLt2pp: L-galactonate transport via proton symport (periplasm) | L-Galactonate [periplasm] + H+ [periplasm] => L-Galactonate [cytosol] + H+ [cytosol] | several | - | yjiZ [ECO111_5217] | -
GALCTNt2pp: D-galactonate transport via proton symport (periplasm) | D-Galactonate [periplasm] + H+ [periplasm] => D-Galactonate [cytosol] + H+ [cytosol] | several | - | dgoT [ECO111_4518] | -
GALCTt2rpp: D-galactarte transport via proton symport, reversible (periplasm) | D-Galactarate [periplasm] + H+ [periplasm] <=> D-Galactarate [cytosol] + H+ [cytosol] | several | - | gudP [ECO111_3514] or garP [ECO111_3949] | -
GAMptspp: D-glucosamine transport via PEP:Pyr PTS (periplasm) | D-Glucosamine [periplasm] + Phosphoenolpyruvate [cytosol] => D-Glucosamine 6-phosphate [cytosol] + Pyruvate [cytosol] | several | - | manX [ECO111_2324] and manY [ECO111_2325] and manZ [ECO111_2326] and ptsH [ECO111_3145] and ptsI [ECO111_3146] | -
GALTptspp: Galactitol transport via PEP:Pyr PTS (periplasm) | Galactitol [periplasm] + Phosphoenolpyruvate [cytosol] => Galactitol 1-phosphate [cytosol] + Pyruvate [cytosol] | several | - | gatA [ECO111_2810] and gatB [ECO111_2809] and gatC [ECO111_2808] and ptsH [ECO111_3145] and ptsI [ECO111_3146] | -
GALURt2rpp: D-galacturonate transport via proton symport, reversible (periplasm) | D-Galacturonate [periplasm] + H+ [periplasm] <=> D-Galacturonate [cytosol] + H+ [cytosol] | several | - | exuT [ECO111_3915] | -
GALabcpp: D-galactose transport via ABC system (periplasm) | ATP [cytosol] + D-Galactose [periplasm] + H2O [cytosol] => ADP [cytosol] + D-Galactose [cytosol] + H+ [cytosol] + Phosphate [cytosol] | several | 3.6.3.17 | (mglA [ECO111_2866] and mglB [ECO111_2867] and mglC [ECO111_2865]) or (yjfF and ytfQ [ECO111_5112] and ytfR [ECO111_5113] and ytfT [ECO111_5114]) | -
GALt2pp: D-galactose transport in via proton symport (periplasm) | D-Galactose [periplasm] + H+ [periplasm] => D-Galactose [cytosol] + H+ [cytosol] | several | - | galP [ECO111_3691] | -
GAM6Pt6_2pp: D-Glucosamine 6-phosphate transport via phosphate antiport (periplasm) | D-Glucosamine 6-phosphate [periplasm] + 2 Phosphate [cytosol] => D-Glucosamine 6-phosphate [cytosol] + 2 Phosphate [periplasm] | several | - | uhpT [ECO111_4490] | -
GLCNt2rpp: D-gluconate transport via proton symport, reversible (periplasm) | D-Gluconate [periplasm] + H+ [periplasm] <=> D-Gluconate [cytosol] + H+ [cytosol] | several | - | gntP [ECO111_5177] or gntU [ECO111_4246] or gntT [ECO111_4224] | -
GLCRt2rpp: D-glucarate transport via proton symport, reversible (periplasm) | D-Glucarate [periplasm] + H+ [periplasm] <=> D-Glucarate [cytosol] + H+ [cytosol] | several | - | garP [ECO111_3949] or gudP [ECO111_3514] | -
GLCURt2rpp: D-glucuronate transport via proton symport, reversible (periplasm) | D-Glucuronate [periplasm] + H+ [periplasm] <=> D-Glucuronate [cytosol] + H+ [cytosol] | several | - | kdgT [ECO111_4733] or exuT [ECO111_3915] | -
GLCabcpp: D-glucose transport via ABC system (periplasm) | ATP [cytosol] + D-Glucose [periplasm] + H2O [cytosol] => ADP [cytosol] + D-Glucose [cytosol] + H+ [cytosol] + Phosphate [cytosol] | several | 3.6.3.17 | mglA [ECO111_2866] and mglB [ECO111_2867] and mglC [ECO111_2865] | -
GLCptspp: D-glucose transport via PEP:Pyr PTS (periplasm) | D-Glucose [periplasm] + Phosphoenolpyruvate [cytosol] => D-Glucose 6-phosphate [cytosol] + Pyruvate [cytosol] | several | - | (crr [ECO111_3147] and malX [ECO111_2090] and ptsH [ECO111_3145] and ptsI [ECO111_3146]) or (crr [ECO111_3147] and ptsG [ECO111_1378] and ptsH [ECO111_3145] and ptsI [ECO111_3146]) or (manX [ECO111_2324] and manY [ECO111_2325] and manZ [ECO111_2326] and ptsH [ECO111_3145] and ptsI [ECO111_3146]) | -
GLCt2pp: D-glucose transport in via proton symport (periplasm) | D-Glucose [periplasm] + H+ [periplasm] => D-Glucose [cytosol] + H+ [cytosol] | several | - | galP [ECO111_3691] | -
GSNt2pp: Guanosine transport in via proton symport (periplasm) | Guanosine [periplasm] + H+ [periplasm] => Guanosine [cytosol] + H+ [cytosol] | several | - | nupG [ECO111_3715] | -
GLNabcpp: L-glutamine transport via ABC system (periplasm) | ATP [cytosol] + L-Glutamine [periplasm] + H2O [cytosol] => ADP [cytosol] + L-Glutamine [cytosol] + H+ [cytosol] + Phosphate [cytosol] | several | 3.6.3.21 | glnH [ECO111_0872] and glnP [ECO111_0871] and glnQ [ECO111_0870] | -
GLUabcpp: L-glutamate transport via ABC system (periplasm) | ATP [cytosol] + L-Glutamate [periplasm] + H2O [cytosol] => ADP [cytosol] + L-Glutamate [cytosol] + H+ [cytosol] + Phosphate [cytosol] | several | 3.6.3.21 | gltI [ECO111_0685] and gltJ [ECO111_0684] and gltK [ECO111_0683] and gltL [ECO111_0682] | -
GLUABUTt7pp: 4-aminobutyrate/glutamate antiport (periplasm) | 4-Aminobutanoate [cytosol] + L-Glutamate [periplasm] <=> 4-Aminobutanoate [periplasm] + L-Glutamate [cytosol] | several | - | gadC [ECO111_1882] | -
ABUTt2pp: 4-aminobutyrate transport in via proton symport (periplasm) | 4-Aminobutanoate [periplasm] + H+ [periplasm] => 4-Aminobutanoate [cytosol] + H+ [cytosol] | several | - | gabP [ECO111_3387] | -
GLUt2rpp: L-glutamate transport via proton symport, reversible (periplasm) | L-Glutamate [periplasm] + H+ [periplasm] <=> L-Glutamate [cytosol] + H+ [cytosol] | several | - | gltP [ECO111_4953] | -
GUAt2pp: Guanine transport in via proton symport (periplasm) | Guanine [periplasm] + H+ [periplasm] => Guanine [cytosol] + H+ [cytosol] | several | - | yicE [ECO111_4477] | -
GUAtpp: Guanine transport via diffusion (periplasm) | Guanine [periplasm] <=> Guanine [cytosol] | several | - | - | -
GLUt4pp: Na+/glutamate symport (periplasm) | L-Glutamate [periplasm] + Sodium [periplasm] => L-Glutamate [cytosol] + Sodium [cytosol] | several | - | gltS [ECO111_4476] | -
HCINNMt2rpp: 3-hydroxycinnamic acid transport via proton symport, reversible (periplasm) | 3-hydroxycinnamic acid [periplasm] + H+ [periplasm] <=> 3-hydroxycinnamic acid [cytosol] + H+ [cytosol] | several | - | mhpT [ECO111_0389] | -
H2Otpp: H2O transport via diffusion (periplasm) | H2O [periplasm] <=> H2O [cytosol] | several | - | aqpZ [ECO111_0944] (can also be spontaneous) | -
H2St1pp: H2s transport (periplasm) | Hydrogen sulfide [cytosol] => Hydrogen sulfide [periplasm] | several | - | none (spontaneous) | -
H2tpp: Hydrogen transport diffusion (periplasm) | Hydrogen [periplasm] <=> Hydrogen [cytosol] | several | - | none (spontaneous) | -
GLYALDtpp: Glyceraldehyde facilitated diffusion (periplasm) | D-Glyceraldehyde [periplasm] <=> D-Glyceraldehyde [cytosol] | several | - | glpF [ECO111_4750] | -
HYXNtpp: Hypoxanthine transport (periplasm) | Hypoxanthine [periplasm] <=> Hypoxanthine [cytosol] | several | - | - | -
HISabcpp: L-histidine transport via ABC system (periplasm) | ATP [cytosol] + H2O [cytosol] + L-Histidine [periplasm] => ADP [cytosol] + H+ [cytosol] + L-Histidine [cytosol] + Phosphate [cytosol] | several | 3.6.3.21 | hisJ [ECO111_3057] and HisM [ECO111_3055] and hisP [ECO111_3054] and hisQ [ECO111_3056] | -
HISt2rpp: L-histidine reversible transport via proton symport (periplasm) | H+ [periplasm] + L-Histidine [periplasm] <=> H+ [cytosol] + L-Histidine [cytosol] | several | - | aroP [ECO111_0113] | -
GLYBabcpp: Glycine betaine transport via ABC system (periplasm) | ATP [cytosol] + Glycine betaine [periplasm] + H2O [cytosol] => ADP [cytosol] + Glycine betaine [cytosol] + H+ [cytosol] + Phosphate [cytosol] | several | - | yehW [ECO111_2846] and yehX [ECO111_2847] and yehY [ECO111_2848] and yehZ [ECO111_2849] | -
HOMt2pp: L-homoserineserine efflux via proton symport | H+ [periplasm] + L-Homoserine [cytosol] => H+ [cytosol] + L-Homoserine [periplasm] | several | - | rhtA [ECO111_0874] or rhtB [ECO111_4652] | -
HPPPNt2rpp: 3-(3-hydroxyphenyl)propionate transport via proton symport, reversible (periplasm) | 3-(3-hydroxy-phenyl)propionate [periplasm] + H+ [periplasm] <=> 3-(3-hydroxy-phenyl)propionate [cytosol] + H+ [cytosol] | several | - | mhpT [ECO111_0389] | -
GLYBt2pp_copy1: Glycine betaine transport via proton symport (periplasm) | Glycine betaine [periplasm] + H+ [periplasm] => Glycine betaine [cytosol] + H+ [cytosol] | several | - | yeaV [ECO111_2307] or proP [ECO111_4981] | -
ILEabcpp: L-isoleucine transport via ABC system (periplasm) | ATP [cytosol] + H2O [cytosol] + L-Isoleucine [periplasm] => ADP [cytosol] + H+ [cytosol] + L-Isoleucine [cytosol] + Phosphate [cytosol] | several | - | livF [ECO111_4262] and livG [ECO111_4263] and livH [ECO111_4265] and livJ [ECO111_4268] and livM [ECO111_4264] | -
ILEt2rpp: L-isoleucine reversible transport via proton symport (periplasm) | H+ [periplasm] + L-Isoleucine [periplasm] <=> H+ [cytosol] + L-Isoleucine [cytosol] | several | - | brnQ [ECO111_0430] | -
INDOLEt2rpp: Indole transport via proton symport, reversible (periplasm) | H+ [periplasm] + Indole [periplasm] <=> H+ [cytosol] + Indole [cytosol] | several | - | mtr [ECO111_3985] | -
INOSTt4pp: Na+/myo-inositol symporter (periplasm) | Myo-Inositol [periplasm] + Sodium [periplasm] => Myo-Inositol [cytosol] + Sodium [cytosol] | several | - | yidK [ECO111_4504] | -
K2L4Aabcpp: KDO(2)-lipid IV A transport via ABC system (periplasm) | ATP [cytosol] + H2O [cytosol] + KDO(2)-lipid IV(A) [cytosol] => ADP [cytosol] + H+ [cytosol] + KDO(2)-lipid IV(A) [periplasm] + Phosphate [cytosol] | several | - | msbA [ECO111_0982] | -
INSt2pp_copy1: Inosine transport in via proton symport (periplasm) | H+ [periplasm] + Inosine [periplasm] => H+ [cytosol] + Inosine [cytosol] | several | - | nupG [ECO111_3715] | -
INSt2pp_copy2: Inosine transport in via proton symport (periplasm) | H+ [periplasm] + Inosine [periplasm] <=> H+ [cytosol] + Inosine [cytosol] | several | - | xapB [ECO111_3135] | -
GLYC2Pabcpp: Sn-Glycerol 2-phosphate transport via ABC system (periplasm) | ATP [cytosol] + Glycerol 2-phosphate [periplasm] + H2O [cytosol] => ADP [cytosol] + Glycerol 2-phosphate [cytosol] + H+ [cytosol] + Phosphate [cytosol] | several | - | ugpA [ECO111_4260] and ugpB [ECO111_4261] and ugpC [ECO111_4258] and ugpE [ECO111_4259] | -
ISETACabcpp: Isethionate transport via ABC system (periplasm) | ATP [cytosol] + H2O [cytosol] + Isethionic acid [periplasm] => ADP [cytosol] + H+ [cytosol] + Isethionic acid [cytosol] + Phosphate [cytosol] | several | - | ssuA [ECO111_1004] and ssuB [ECO111_1001] and ssuC [ECO111_1002] | -
GLYC3Pabcpp: Sn-Glycerol 3-phosphate transport via ABC system (periplasm) | ATP [cytosol] + Glycerol 3-phosphate [periplasm] + H2O [cytosol] => ADP [cytosol] + Glycerol 3-phosphate [cytosol] + H+ [cytosol] + Phosphate [cytosol] | several | 3.6.3.20 | ugpA [ECO111_4260] and ugpB [ECO111_4261] and ugpC [ECO111_4258] and ugpE [ECO111_4259] | -
L_LACt2rpp: L-lactate reversible transport via proton symport (periplasm) | H+ [periplasm] + L-Lactate [periplasm] <=> H+ [cytosol] + L-Lactate [cytosol] | several | - | glcA [ECO111_3796] | -
GLYC3Pt6pp: Glycerol-3-phosphate : phosphate antiporter (periplasm) | Glycerol 3-phosphate [periplasm] + Phosphate [cytosol] => Glycerol 3-phosphate [cytosol] + Phosphate [periplasm] | several | - | glpT [ECO111_2992] | -
LALADGLUtpp: L-alanyl-D-glutamate transport in via proton symport (periplasm) | L-alanine-D-glutamate [periplasm] + H+ [periplasm] => L-alanine-D-glutamate [cytosol] + H+ [cytosol] | several | - | ydgR [ECO111_2104] or yhiP [ECO111_4304] or ybgH [ECO111_0726] | -
LIPOt2pp: Lipoate transport via proton symport (periplasm) | H+ [periplasm] + Lipoate [periplasm] => H+ [cytosol] + Lipoate [cytosol] | several | - | - | -
LALALGLUtpp: L-alanyl-L-glutamate transport in via proton symport (periplasm) | L-alanine-L-glutamate [periplasm] + H+ [periplasm] => L-alanine-L-glutamate [cytosol] + H+ [cytosol] | several | - | ydgR [ECO111_2104] or yhiP [ECO111_4304] or ybgH [ECO111_0726] | -
GLYCAt2rpp: D-glycerate transport via proton symport, reversible (periplasm) | (R)-Glycerate [periplasm] + H+ [periplasm] <=> (R)-Glycerate [cytosol] + H+ [cytosol] | several | - | gudP [ECO111_3514] or garP [ECO111_3949] | -
LEUabcpp: L-leucine transport via ABC system (periplasm) | ATP [cytosol] + H2O [cytosol] + L-Leucine [periplasm] => ADP [cytosol] + H+ [cytosol] + L-Leucine [cytosol] + Phosphate [cytosol] | several | - | (livF [ECO111_4262] and livG [ECO111_4263] and livH [ECO111_4265] and livJ [ECO111_4268] and livM [ECO111_4264]) or (livF [ECO111_4262] and livG [ECO111_4263] and livH [ECO111_4265] and livK [ECO111_4266] and livM [ECO111_4264]) | -
LEUt2rpp: L-leucine reversible transport via proton symport (periplasm) | H+ [periplasm] + L-Leucine [periplasm] <=> H+ [cytosol] + L-Leucine [cytosol] | several | - | brnQ [ECO111_0430] | -
LYXt2pp: L-Lyxose transport via proton symport (periplasm) | H+ [periplasm] + L-Lyxose [periplasm] => H+ [cytosol] + L-Lyxose [cytosol] | several | - | rhaT [ECO111_4731] | -
MALDt2_2pp: D-Malate transport via proton symport (2 H) (periplasm) | 2 H+ [periplasm] + D-Malate [periplasm] => 2 H+ [cytosol] + D-Malate [cytosol] | several | - | dctA [ECO111_4342] | -
MALTptspp: Maltose transport via PEP:Pyr PTS (periplasm) | Maltose [periplasm] + Phosphoenolpyruvate [cytosol] => Maltose 6'-phosphate [cytosol] + Pyruvate [cytosol] | several | - | crr [ECO111_3147] and malX [ECO111_2090] and ptsH [ECO111_3145] and ptsI [ECO111_3146] | -
GLYCLTt2rpp: Glycolate transport via proton symport, reversible (periplasm) | Glycolate [periplasm] + H+ [periplasm] <=> Glycolate [cytosol] + H+ [cytosol] | several | - | glcA [ECO111_3796] | -
MAN6Pt6_2pp: Mannose-6-phosphate transport via phosphate antiport (periplasm) | D-Mannose 6-phosphate [periplasm] + 2 Phosphate [cytosol] => D-Mannose 6-phosphate [cytosol] + 2 Phosphate [periplasm] | several | - | uhpT [ECO111_4490] | -
MANGLYCptspp: 2-O-alpha-mannosyl-D-glycerate transport via PEP:Pyr PTS (periplasm) | 2(alpha-D-Mannosyl)-D-glycerate [periplasm] + Phosphoenolpyruvate [cytosol] => 2(alpha-D-Mannosyl-6-phosphate)-D-glycerate [cytosol] + Pyruvate [cytosol] | several | - | mngA [ECO111_0747] and ptsH [ECO111_3145] and ptsI [ECO111_3146] | -
GLYCLTt4pp: Glycolate transport via sodium symport (periplasm) | Glycolate [periplasm] + Sodium [periplasm] => Glycolate [cytosol] + Sodium [cytosol] | several | - | actP [ECO111_4943] | -
MANptspp: D-mannose transport via PEP:Pyr PTS (periplasm) | D-Mannose [periplasm] + Phosphoenolpyruvate [cytosol] => D-Mannose 6-phosphate [cytosol] + Pyruvate [cytosol] | several | - | manX [ECO111_2324] and manY [ECO111_2325] and manZ [ECO111_2326] and ptsH [ECO111_3145] and ptsI [ECO111_3146] | -
MEOHtrpp: Methanol reversible transport via diffusion (periplasm) | Methanol [periplasm] <=> Methanol [cytosol] | several | - | none (spontaneous) | -
METDabcpp: D-methionine transport via ABC system (periplasm) | ATP [cytosol] + H2O [cytosol] + D-Methionine [periplasm] => ADP [cytosol] + H+ [cytosol] + D-Methionine [cytosol] + Phosphate [cytosol] | several | - | metI [ECO111_0201] and metN [ECO111_0202] and metQ [ECO111_0200] | -
METSOX1abcpp: L-methionine S-oxide transport via ABC system (periplasm) | ATP [cytosol] + H2O [cytosol] + L-Methionine Sulfoxide [periplasm] => ADP [cytosol] + H+ [cytosol] + L-Methionine Sulfoxide [cytosol] + Phosphate [cytosol] | several | - | - | -
MNLptspp: Mannitol transport via PEP:Pyr PTS (periplasm) | D-Mannitol [periplasm] + Phosphoenolpyruvate [cytosol] => D-Mannitol 1-phosphate [cytosol] + Pyruvate [cytosol] | several | - | mtlA [ECO111_4420] and ptsH [ECO111_3145] and ptsI [ECO111_3146] | -
METSOX2abcpp: L-methionine R-oxide transport via ABC system (periplasm) | ATP [cytosol] + H2O [cytosol] + L-methionine-R-sulfoxide [periplasm] => ADP [cytosol] + H+ [cytosol] + L-methionine-R-sulfoxide [cytosol] + Phosphate [cytosol] | several | - | - | -
METabcpp: L-methionine transport via ABC system (periplasm) | ATP [cytosol] + H2O [cytosol] + L-Methionine [periplasm] => ADP [cytosol] + H+ [cytosol] + L-Methionine [cytosol] + Phosphate [cytosol] | several | - | metI [ECO111_0201] and metN [ECO111_0202] and metQ [ECO111_0200] | -
MNt2pp: Manganese (Mn+2) transport in via proton symport (periplasm) | H+ [periplasm] + Manganese [periplasm] => H+ [cytosol] + Manganese [cytosol] | several | - | mntH [ECO111_3128] | -
GLYCtpp: Glycerol transport via channel (periplasm) | Glycerol [cytosol] <=> Glycerol [periplasm] | several | - | glpF [ECO111_4750] (can also be spontaneous) | -
MSO3abcpp: Methanesulfonate transport via ABC system (periplasm) | ATP [cytosol] + H2O [cytosol] + Methanesulfonate [periplasm] => ADP [cytosol] + H+ [cytosol] + Methanesulfonate [cytosol] + Phosphate [cytosol] | several | - | ssuA [ECO111_1004] and ssuB [ECO111_1001] and ssuC [ECO111_1002] | -
NACtpp: Nicotinic acid uptake (periplasm) | Nicotinate [periplasm] => Nicotinate [cytosol] | several | - | - | -
GLYt2pp_copy1: Glycine transport in via proton symport (periplasm) | Glycine [periplasm] + H+ [periplasm] => Glycine [cytosol] + H+ [cytosol] | several | - | cycA [ECO111_5093] or yeaV [ECO111_2307] | -
GLYt2pp_copy2: Glycine transport in via proton symport (periplasm) | Glycine [periplasm] + H+ [periplasm] <=> Glycine [cytosol] + H+ [cytosol] | several | - | - | -
NMNPtpp: NMN permease (periplasm) | NMN [periplasm] => NMN [cytosol] | several | - | pnuC [ECO111_0761] | -
NMNt7pp: NMN transport via NMN glycohydrolase (periplasm) | H2O [cytosol] + NMN [periplasm] => H+ [cytosol] + Nicotinamide [cytosol] + Alpha-D-Ribose 5-phosphate [cytosol] | several | 3.2.2.14 | - | -
GLYt4pp: Glycine transport in via sodium symport (periplasm) | Glycine [periplasm] + Sodium [periplasm] => Glycine [cytosol] + Sodium [cytosol] | several | - | yaaJ [ECO111_0007] | -
OROTt2_2pp: Orotate transport via proton symport (2 H) (periplasm) | 2 H+ [periplasm] + Orotate [periplasm] => 2 H+ [cytosol] + Orotate [cytosol] | several | - | dctA [ECO111_4342] | -
PGP141abcpp: Phosphatidylglycerophosphate transport via ABC system (n-C14:1, periplasm) | ATP [cytosol] + H2O [cytosol] + Phosphatidylglycerophosphate (ditetradec-7-enoyl, n-C14:1) [cytosol] => ADP [cytosol] + H+ [cytosol] + Phosphatidylglycerophosphate (ditetradec-7-enoyl, n-C14:1) [periplasm] + Phosphate [cytosol] | several | - | msbA [ECO111_0982] | -
PE120abcpp: Phosphatidylethanolamine transport via ABC system (n-C12:0, periplasm) | ATP [cytosol] + H2O [cytosol] + Phosphatidylethanolamine (didodecanoyl, n-C12:0) [cytosol] => ADP [cytosol] + H+ [cytosol] + Phosphatidylethanolamine (didodecanoyl, n-C12:0) [periplasm] + Phosphate [cytosol] | several | - | msbA [ECO111_0982] | -
PE140abcpp: Phosphatidylethanolamine transport via ABC system (n-C14:0, periplasm) | ATP [cytosol] + H2O [cytosol] + Phosphatidylethanolamine (ditetradecanoyl, n-C14:0) [cytosol] => ADP [cytosol] + H+ [cytosol] + Phosphatidylethanolamine (ditetradecanoyl, n-C14:0) [periplasm] + Phosphate [cytosol] | several | - | msbA [ECO111_0982] | -
PE141abcpp: Phosphatidylethanolamine transport via ABC system (n-C14:1, periplasm) | ATP [cytosol] + H2O [cytosol] + Phosphatidylethanolamine (ditetradec-7-enoyl, n-C14:1) [cytosol] => ADP [cytosol] + H+ [cytosol] + Phosphatidylethanolamine (ditetradec-7-enoyl, n-C14:1) [periplasm] + Phosphate [cytosol] | several | - | msbA [ECO111_0982] | -
PE160abcpp: Phosphatidylethanolamine transport via ABC system (n-C16:0, periplasm) | ATP [cytosol] + H2O [cytosol] + Phosphatidylethanolamine (dihexadecanoyl, n-C16:0) [cytosol] => ADP [cytosol] + H+ [cytosol] + Phosphatidylethanolamine (dihexadecanoyl, n-C16:0) [periplasm] + Phosphate [cytosol] | several | - | msbA [ECO111_0982] | -
PA120abcpp: Phosphatidate transport via ABC system (n-C12:0, periplasm) | ATP [cytosol] + H2O [cytosol] + 1,2-didodecanoyl-sn-glycerol 3-phosphate [cytosol] => ADP [cytosol] + H+ [cytosol] + 1,2-didodecanoyl-sn-glycerol 3-phosphate [periplasm] + Phosphate [cytosol] | several | - | msbA [ECO111_0982] | -
PA140abcpp: Phosphatidate transport via ABC system (n-C14:0, periplasm) | ATP [cytosol] + H2O [cytosol] + 1,2-ditetradecanoyl-sn-glycerol 3-phosphate [cytosol] => ADP [cytosol] + H+ [cytosol] + 1,2-ditetradecanoyl-sn-glycerol 3-phosphate [periplasm] + Phosphate [cytosol] | several | - | msbA [ECO111_0982] | -
PA141abcpp: Phosphatidate transport via ABC system (n-C14:1, periplasm) | ATP [cytosol] + H2O [cytosol] + 1,2-ditetradec-7-enoyl-sn-glycerol 3-phosphate [cytosol] => ADP [cytosol] + H+ [cytosol] + 1,2-ditetradec-7-enoyl-sn-glycerol 3-phosphate [periplasm] + Phosphate [cytosol] | several | - | msbA [ECO111_0982] | -
PA160abcpp: Phosphatidate transport via ABC system (n-C16:0, periplasm) | ATP [cytosol] + H2O [cytosol] + 1,2-dihexadecanoyl-sn-glycerol 3-phosphate [cytosol] => ADP [cytosol] + H+ [cytosol] + 1,2-dihexadecanoyl-sn-glycerol 3-phosphate [periplasm] + Phosphate [cytosol] | several | - | msbA [ECO111_0982] | -
PA161abcpp: Phosphatidate transport via ABC system (n-C16:1, periplasm) | ATP [cytosol] + H2O [cytosol] + 1,2-dihexadec-9-enoyl-sn-glycerol 3-phosphate [cytosol] => ADP [cytosol] + H+ [cytosol] + 1,2-dihexadec-9-enoyl-sn-glycerol 3-phosphate [periplasm] + Phosphate [cytosol] | several | - | msbA [ECO111_0982] | -
PA180abcpp: Phosphatidate transport via ABC system (n-C18:0, periplasm) | ATP [cytosol] + H2O [cytosol] + 1,2-dioctadecanoyl-sn-glycerol 3-phosphate [cytosol] => ADP [cytosol] + H+ [cytosol] + 1,2-dioctadecanoyl-sn-glycerol 3-phosphate [periplasm] + Phosphate [cytosol] | several | - | msbA [ECO111_0982] | -
PA181abcpp: Phosphatidate transport via ABC system (n-C18:1, periplasm) | ATP [cytosol] + H2O [cytosol] + 1,2-dioctadec-11-enoyl-sn-glycerol 3-phosphate [cytosol] => ADP [cytosol] + H+ [cytosol] + 1,2-dioctadec-11-enoyl-sn-glycerol 3-phosphate [periplasm] + Phosphate [cytosol] | several | - | msbA [ECO111_0982] | -
PACALDt2rpp: Phenylacetaldehyde reversible transport via proton symport (periplasm) | H+ [periplasm] + Phenylacetaldehyde [periplasm] <=> H+ [cytosol] + Phenylacetaldehyde [cytosol] | several | - | - | -
PE161abcpp: Phosphatidylethanolamine transport via ABC system (n-C16:1, periplasm) | ATP [cytosol] + H2O [cytosol] + Phosphatidylethanolamine (dihexadec-9enoyl, n-C16:1) [cytosol] => ADP [cytosol] + H+ [cytosol] + Phosphatidylethanolamine (dihexadec-9enoyl, n-C16:1) [periplasm] + Phosphate [cytosol] | several | - | msbA [ECO111_0982] | -
PE180abcpp: Phosphatidylethanolamine transport via ABC system (n-C18:0, periplasm) | ATP [cytosol] + H2O [cytosol] + Phosphatidylethanolamine (dioctadecanoyl, n-C18:0) [cytosol] => ADP [cytosol] + H+ [cytosol] + Phosphatidylethanolamine (dioctadecanoyl, n-C18:0) [periplasm] + Phosphate [cytosol] | several | - | msbA [ECO111_0982] | -
PE181abcpp: Phosphatidylethanolamine transport via ABC system (n-C18:1, periplasm) | ATP [cytosol] + H2O [cytosol] + Phosphatidylethanolamine (dioctadec-11-enoyl, n-C18:1) [cytosol] => ADP [cytosol] + H+ [cytosol] + Phosphatidylethanolamine (dioctadec-11-enoyl, n-C18:1) [periplasm] + Phosphate [cytosol] | several | - | msbA [ECO111_0982] | -
PGP140abcpp: Phosphatidylglycerophosphate transport via ABC system (n-C14:0, periplasm) | ATP [cytosol] + H2O [cytosol] + Phosphatidylglycerophosphate (ditetradecanoyl, n-C14:0) [cytosol] => ADP [cytosol] + H+ [cytosol] + Phosphatidylglycerophosphate (ditetradecanoyl, n-C14:0) [periplasm] + Phosphate [cytosol] | several | - | msbA [ECO111_0982] | -
PGP160abcpp: Phosphatidylglycerophosphate transport via ABC system (n-C16:0, periplasm) | ATP [cytosol] + H2O [cytosol] + Phosphatidylglycerophosphate (dihexadecanoyl, n-C16:0) [cytosol] => ADP [cytosol] + H+ [cytosol] + Phosphatidylglycerophosphate (dihexadecanoyl, n-C16:0) [periplasm] + Phosphate [cytosol] | several | - | msbA [ECO111_0982] | -
PG120abcpp: Phosphatidylglycerol transport via ABC system (n-C12:0, periplasm) | ATP [cytosol] + H2O [cytosol] + Phosphatidylglycerol (didodecanoyl, n-C12:0) [cytosol] => ADP [cytosol] + H+ [cytosol] + Phosphatidylglycerol (didodecanoyl, n-C12:0) [periplasm] + Phosphate [cytosol] | several | - | msbA [ECO111_0982] | -